Betamethasone
Danio rerio, Comparative Toxicogenomics Database, MeSH D001623

Effects on cell and tissue processes:
- Betamethasone results in decreased pronephric glomerulus morphogenesis, in Embryo, Nonmammalian, Kidney Glomerulus (PMID 38964340)
- Betamethasone results in decreased pronephros development, in Embryo, Nonmammalian, Pronephros (PMID 38964340)
